Possible Homo sapiens genes, matched automatically to the figure's text: MYD88, TIRAP, IRAK4, IRAK1, IRAK2, TRAF6, TNF, STAT3

Caption: Cross-talk between immune cell and cancer cellIn the TME, an innate immune cell such as macrophage leads to production of proinflammatory cytokines that can promote cancer (top panel). Tumor-associated antigens, which act as pathogen-associated molecular pattern (PAMP) or damage-associated molecular pattern (DAMP), can activate TLR or IL-1R in macrophage (; ). After activation, TLR recruits MyD88 through an adapter protein, TIRAP (or MAL, MyD88 adaptor-like), activating the IRAKs/TRAF6 signaling (bottom panel). IL-1R can directly recruit MyD88 without the adapter protein. The IRAKs/TRAF6 complex promotes the activation of ASK1 (apoptosis signal-regulating kinase 1, a.k.a, MAP3K5) or TAK1 (TGF-β-activated kinase 1), leading to the activation of transcription factors, NF-κB, and AP-1 (activator protein 1). These transcription factors target the genes to produce the proinflammatory cytokines such as IL-1β, IL-6, IL-8, and TNF-α. Both ASK1 and TAK1 activate the MAPK signaling pathway targeting AP-1. TAK1 also activates the IKK (IκB kinase) complex composed of IKKα, IKKβ, and IKKγ (a.k.a. NEMO, NF-κB essential modulator) leading to the activation of NF-κB. AP-1 and NF-κB are also known to contribute to tumor developments including cell cycle regulation, growth, survival, chemokine, and adhesion molecule production for cell migration and apoptosis.
Paper: Neurodevelopmental disorders, immunity, and cancer are connected. Ruth Nussinov, et al. iScience. 2022 Jun 17;25(6):104492. PMC9194156, F2
Pathway figure: Neurodevelopmental disorders, immunity, and cancer are connected
